Compound: 5-Chrysenecarboxylate
KEGG compound C18282

Properties:
* Formula: C19H12O2
* Exact mass: 272.0837
* Mol weight: 272.30

Reactions:
* 4,5-Chrysenedicarboxylate <=> 5-Chrysenecarboxylate + CO2 (R09208, EC 4.1.1.-)

Pathways:
* Polycyclic aromatic hydrocarbon degradation (map00624)
* Microbial metabolism in diverse environments (map01120)

Cross-references:
* PubChem: 103061464
* ChEBI: 81633
